MIR4649 (Homo sapiens): relations recorded in Comparative Toxicogenomics Database

MIR4649 is affected by benzo[a]pyrene [PMID 30157460].